ARL1 (SGD:S000000368)
GO-CAM causal activity model. Organism: Saccharomyces cerevisiae S288C.

Annotated activities:
- ARL1 has GTPase activity [direct assay: PMID 9388248]
- ARL1 acts in vesicle-mediated transport [mutant phenotype: PMID 11840166]
- ARL1 acts in Golgi to plasma membrane protein transport [mutant phenotype: PMID 16926193]
- ARL1 acts in cytoplasm to vacuole targeting by the Cvt pathway [mutant phenotype: PMID 27462928]
- ARL1 acts in protein localization to phagophore assembly site (part of cellular response to heat (part of cellular response to nitrogen starvation); input ATG9) [mutant phenotype: PMID 27462928]
- ARL1 acts in macroautophagy (part of cellular response to heat) [mutant phenotype: PMID 27462928]
- ARL1 acts in protein-containing complex localization (part of cellular response to heat (part of cellular response to nitrogen starvation); occurs in phagophore assembly site; input GARP complex) [mutant phenotype: PMID 27462928]
- ARL1 acts in response to endoplasmic reticulum stress [mutant phenotype: PMID 26966233]
- ARL1 acts in endocytosis [mutant phenotype: PMID 12052896]
- ARL1 acts in macroautophagy [genetic interaction: PMID 27462928]
- ARL1 acts in protein localization to Golgi apparatus (input IMH1; input ARL1) [mutant phenotype: PMID 26966233]
- ARL1 acts in protein targeting to vacuole [mutant phenotype: PMID 12210899]
- ARL1 acts in protein targeting to vacuole (input PRC1) [mutant phenotype: PMID 12052896]
Other statements:
- ARL1 (located in Golgi apparatus) [direct assay: PMID 15564045]
- ARL1 (located in cytosol) [high throughput direct assay: PMID 26928762]
- ARL1 (located in trans-Golgi network) [direct assay: PMID 23345439]